Organism: Homo sapiens

Regulation collected from pathway and interaction resources:
- UBE2D1 (Ubiquitin-conjugating enzyme E2 D1) acts on [this gene product] [ACSN, HINT; PMID 12820959, 15340381, 15668399, 18298802, 18997815, 11278995, 12692129, 16601690, 25723849, 33637724, 33853758, 9575161]
- UBE2L3 (Ubiquitin-conjugating enzyme E2 L3) acts on [this gene product] [ACSN, HINT; PMID 12820959, 15340381, 15668399, 18298802, 18997815, 25723849, 25752577, 26949039, 27182664, 29643511, 9575161]
- UBE2D2 (Ubiquitin-conjugating enzyme E2 D2) acts on [this gene product] [ACSN, HINT; PMID 12820959, 15340381, 15668399, 18298802, 18997815, 14517261, 25723849, 29643511, 34551297]
- UBE2D3 (Ubiquitin-conjugating enzyme E2 D3) acts on [this gene product] [ACSN, HINT; PMID 12820959, 15340381, 15668399, 18298802, 18997815, 25723849, 26389696]
- [this gene product] ([this gene product]) acts on [this gene product] [HINT, HPRD, iPTMnet; PMID 11278995, 22496338, 26949039, 28425671, 33853758, 9575161, 12692129]
- UBE2C (Ubiquitin-conjugating enzyme E2 C) acts on [this gene product] [ACSN; PMID 12820959, 15340381, 15668399, 18298802, 18997815]
- UBE2E1 (Ubiquitin-conjugating enzyme E2 E1) acts on [this gene product] [ACSN; PMID 12820959, 15340381, 15668399, 18298802, 18997815]
- BIRC6+RPS27A complex activates [this gene product] [SIGNOR; PMID 34199813]
- BIRC6+UBA52 complex activates [this gene product] [SIGNOR; PMID 34199813]
- BIRC6+UBB complex activates [this gene product] [SIGNOR; PMID 34199813]
- BIRC6+UBC complex activates [this gene product] [SIGNOR; PMID 34199813]
- RPS27A+UBE2A complex activates [this gene product] [SIGNOR; PMID 34199813]
- RPS27A+UBE2B complex activates [this gene product] [SIGNOR; PMID 34199813]
- RPS27A+UBE2C complex activates [this gene product] [SIGNOR; PMID 34199813]
- RPS27A+UBE2D1 complex activates [this gene product] [SIGNOR; PMID 34199813]
- RPS27A+UBE2D2 complex activates [this gene product] [SIGNOR; PMID 34199813]
- RPS27A+UBE2D3 complex activates [this gene product] [SIGNOR; PMID 34199813]
- RPS27A+UBE2D4 complex activates [this gene product] [SIGNOR; PMID 34199813]
- RPS27A+UBE2E1 complex activates [this gene product] [SIGNOR; PMID 34199813]
- RPS27A+UBE2E2 complex activates [this gene product] [SIGNOR; PMID 34199813]
- RPS27A+UBE2E3 complex activates [this gene product] [SIGNOR; PMID 34199813]
- RPS27A+UBE2G1 complex activates [this gene product] [SIGNOR; PMID 34199813]
- RPS27A+UBE2G2 complex activates [this gene product] [SIGNOR; PMID 34199813]
- RPS27A+UBE2H complex activates [this gene product] [SIGNOR; PMID 34199813]
- RPS27A+UBE2I complex activates [this gene product] [SIGNOR; PMID 34199813]
- RPS27A+UBE2J1 complex activates [this gene product] [SIGNOR; PMID 34199813]
- RPS27A+UBE2J2 complex activates [this gene product] [SIGNOR; PMID 34199813]
- RPS27A+UBE2K complex activates [this gene product] [SIGNOR; PMID 34199813]
- RPS27A+UBE2L3 complex activates [this gene product] [SIGNOR; PMID 34199813]
- RPS27A+UBE2L5 complex activates [this gene product] [SIGNOR; PMID 34199813]
- RPS27A+UBE2L6 complex activates [this gene product] [SIGNOR; PMID 34199813]
- RPS27A+UBE2M complex activates [this gene product] [SIGNOR; PMID 34199813]
- RPS27A+UBE2N complex activates [this gene product] [SIGNOR; PMID 34199813]
- RPS27A+UBE2NL complex activates [this gene product] [SIGNOR; PMID 34199813]
- RPS27A+UBE2Q1 complex activates [this gene product] [SIGNOR; PMID 34199813]
- RPS27A+UBE2Q2 complex activates [this gene product] [SIGNOR; PMID 34199813]
- RPS27A+UBE2R2 complex activates [this gene product] [SIGNOR; PMID 34199813]
- RPS27A+UBE2S complex activates [this gene product] [SIGNOR; PMID 34199813]
- RPS27A+UBE2T complex activates [this gene product] [SIGNOR; PMID 34199813]
- RPS27A+UBE2U complex activates [this gene product] [SIGNOR; PMID 34199813]
- RPS27A+UBE2V1 complex activates [this gene product] [SIGNOR; PMID 34199813]
- RPS27A+UBE2V2 complex activates [this gene product] [SIGNOR; PMID 34199813]
- RPS27A+UBE2W complex activates [this gene product] [SIGNOR; PMID 34199813]
- RPS27A+UBE2Z complex activates [this gene product] [SIGNOR; PMID 34199813]
- UBA52+UBE2A complex activates [this gene product] [SIGNOR; PMID 34199813]
- UBA52+UBE2B complex activates [this gene product] [SIGNOR; PMID 34199813]
- UBA52+UBE2C complex activates [this gene product] [SIGNOR; PMID 34199813]
- UBA52+UBE2D1 complex activates [this gene product] [SIGNOR; PMID 34199813]
- UBA52+UBE2D2 complex activates [this gene product] [SIGNOR; PMID 34199813]
- UBA52+UBE2D3 complex activates [this gene product] [SIGNOR; PMID 34199813]
- UBA52+UBE2D4 complex activates [this gene product] [SIGNOR; PMID 34199813]
- UBA52+UBE2E1 complex activates [this gene product] [SIGNOR; PMID 34199813]
- UBA52+UBE2E2 complex activates [this gene product] [SIGNOR; PMID 34199813]
- UBA52+UBE2E3 complex activates [this gene product] [SIGNOR; PMID 34199813]
- UBA52+UBE2G1 complex activates [this gene product] [SIGNOR; PMID 34199813]
- UBA52+UBE2G2 complex activates [this gene product] [SIGNOR; PMID 34199813]
- UBA52+UBE2H complex activates [this gene product] [SIGNOR; PMID 34199813]
- UBA52+UBE2I complex activates [this gene product] [SIGNOR; PMID 34199813]
- UBA52+UBE2J1 complex activates [this gene product] [SIGNOR; PMID 34199813]
- UBA52+UBE2J2 complex activates [this gene product] [SIGNOR; PMID 34199813]
- UBA52+UBE2K complex activates [this gene product] [SIGNOR; PMID 34199813]
- UBA52+UBE2L3 complex activates [this gene product] [SIGNOR; PMID 34199813]
- UBA52+UBE2L5 complex activates [this gene product] [SIGNOR; PMID 34199813]
- UBA52+UBE2L6 complex activates [this gene product] [SIGNOR; PMID 34199813]
- UBA52+UBE2M complex activates [this gene product] [SIGNOR; PMID 34199813]
- UBA52+UBE2N complex activates [this gene product] [SIGNOR; PMID 34199813]
- UBA52+UBE2NL complex activates [this gene product] [SIGNOR; PMID 34199813]
- UBA52+UBE2Q1 complex activates [this gene product] [SIGNOR; PMID 34199813]
- UBA52+UBE2Q2 complex activates [this gene product] [SIGNOR; PMID 34199813]
- UBA52+UBE2R2 complex activates [this gene product] [SIGNOR; PMID 34199813]
- UBA52+UBE2S complex activates [this gene product] [SIGNOR; PMID 34199813]
- UBA52+UBE2T complex activates [this gene product] [SIGNOR; PMID 34199813]
- UBA52+UBE2U complex activates [this gene product] [SIGNOR; PMID 34199813]
- UBA52+UBE2V1 complex activates [this gene product] [SIGNOR; PMID 34199813]
- UBA52+UBE2V2 complex activates [this gene product] [SIGNOR; PMID 34199813]
- UBA52+UBE2W complex activates [this gene product] [SIGNOR; PMID 34199813]
- UBA52+UBE2Z complex activates [this gene product] [SIGNOR; PMID 34199813]
- UBB+UBE2A complex activates [this gene product] [SIGNOR; PMID 34199813]
- UBB+UBE2B complex activates [this gene product] [SIGNOR; PMID 34199813]
- UBB+UBE2C complex activates [this gene product] [SIGNOR; PMID 34199813]
- UBB+UBE2D1 complex activates [this gene product] [SIGNOR; PMID 34199813]
- UBB+UBE2D2 complex activates [this gene product] [SIGNOR; PMID 34199813]
- UBB+UBE2D3 complex activates [this gene product] [SIGNOR; PMID 34199813]
- UBB+UBE2D4 complex activates [this gene product] [SIGNOR; PMID 34199813]
- UBB+UBE2E1 complex activates [this gene product] [SIGNOR; PMID 34199813]
- UBB+UBE2E2 complex activates [this gene product] [SIGNOR; PMID 34199813]
- UBB+UBE2E3 complex activates [this gene product] [SIGNOR; PMID 34199813]
- UBB+UBE2G1 complex activates [this gene product] [SIGNOR; PMID 34199813]
- UBB+UBE2G2 complex activates [this gene product] [SIGNOR; PMID 34199813]
- UBB+UBE2H complex activates [this gene product] [SIGNOR; PMID 34199813]
- UBB+UBE2I complex activates [this gene product] [SIGNOR; PMID 34199813]
- UBB+UBE2J1 complex activates [this gene product] [SIGNOR; PMID 34199813]
- UBB+UBE2J2 complex activates [this gene product] [SIGNOR; PMID 34199813]
- UBB+UBE2K complex activates [this gene product] [SIGNOR; PMID 34199813]
- UBB+UBE2L3 complex activates [this gene product] [SIGNOR; PMID 34199813]
- UBB+UBE2L5 complex activates [this gene product] [SIGNOR; PMID 34199813]
- UBB+UBE2L6 complex activates [this gene product] [SIGNOR; PMID 34199813]
- UBB+UBE2M complex activates [this gene product] [SIGNOR; PMID 34199813]
- UBB+UBE2N complex activates [this gene product] [SIGNOR; PMID 34199813]
- UBB+UBE2NL complex activates [this gene product] [SIGNOR; PMID 34199813]
- UBB+UBE2Q1 complex activates [this gene product] [SIGNOR; PMID 34199813]
- UBB+UBE2Q2 complex activates [this gene product] [SIGNOR; PMID 34199813]
- UBB+UBE2R2 complex activates [this gene product] [SIGNOR; PMID 34199813]
- UBB+UBE2S complex activates [this gene product] [SIGNOR; PMID 34199813]
- UBB+UBE2T complex activates [this gene product] [SIGNOR; PMID 34199813]
- UBB+UBE2U complex activates [this gene product] [SIGNOR; PMID 34199813]
- UBB+UBE2V1 complex activates [this gene product] [SIGNOR; PMID 34199813]
- UBB+UBE2V2 complex activates [this gene product] [SIGNOR; PMID 34199813]
- UBB+UBE2W complex activates [this gene product] [SIGNOR; PMID 34199813]
- UBB+UBE2Z complex activates [this gene product] [SIGNOR; PMID 34199813]
- UBC+UBE2A complex activates [this gene product] [SIGNOR; PMID 34199813]
- UBC+UBE2B complex activates [this gene product] [SIGNOR; PMID 34199813]
- UBC+UBE2C complex activates [this gene product] [SIGNOR; PMID 34199813]
- UBC+UBE2D1 complex activates [this gene product] [SIGNOR; PMID 34199813]
- UBC+UBE2D2 complex activates [this gene product] [SIGNOR; PMID 34199813]
- UBC+UBE2D3 complex activates [this gene product] [SIGNOR; PMID 34199813]
- UBC+UBE2D4 complex activates [this gene product] [SIGNOR; PMID 34199813]
- UBC+UBE2E1 complex activates [this gene product] [SIGNOR; PMID 34199813]
- UBC+UBE2E2 complex activates [this gene product] [SIGNOR; PMID 34199813]
- UBC+UBE2E3 complex activates [this gene product] [SIGNOR; PMID 34199813]
- UBC+UBE2G1 complex activates [this gene product] [SIGNOR; PMID 34199813]
- UBC+UBE2G2 complex activates [this gene product] [SIGNOR; PMID 34199813]
- UBC+UBE2H complex activates [this gene product] [SIGNOR; PMID 34199813]
- UBC+UBE2I complex activates [this gene product] [SIGNOR; PMID 34199813]
- UBC+UBE2J1 complex activates [this gene product] [SIGNOR; PMID 34199813]
- UBC+UBE2J2 complex activates [this gene product] [SIGNOR; PMID 34199813]
- UBC+UBE2K complex activates [this gene product] [SIGNOR; PMID 34199813]
- UBC+UBE2L3 complex activates [this gene product] [SIGNOR; PMID 34199813]
- UBC+UBE2L5 complex activates [this gene product] [SIGNOR; PMID 34199813]
- UBC+UBE2L6 complex activates [this gene product] [SIGNOR; PMID 34199813]
- UBC+UBE2M complex activates [this gene product] [SIGNOR; PMID 34199813]
- UBC+UBE2N complex activates [this gene product] [SIGNOR; PMID 34199813]
- UBC+UBE2NL complex activates [this gene product] [SIGNOR; PMID 34199813]
- UBC+UBE2Q1 complex activates [this gene product] [SIGNOR; PMID 34199813]
- UBC+UBE2Q2 complex activates [this gene product] [SIGNOR; PMID 34199813]
- UBC+UBE2R2 complex activates [this gene product] [SIGNOR; PMID 34199813]
- UBC+UBE2S complex activates [this gene product] [SIGNOR; PMID 34199813]
- UBC+UBE2T complex activates [this gene product] [SIGNOR; PMID 34199813]
- UBC+UBE2U complex activates [this gene product] [SIGNOR; PMID 34199813]
- UBC+UBE2V1 complex activates [this gene product] [SIGNOR; PMID 34199813]
- UBC+UBE2V2 complex activates [this gene product] [SIGNOR; PMID 34199813]
- UBC+UBE2W complex activates [this gene product] [SIGNOR; PMID 34199813]
- UBC+UBE2Z complex activates [this gene product] [SIGNOR; PMID 34199813]
- Signalling regulators without a cited paper, each inhibits [this gene product]: SNCA [Wang]
- AR (Androgen receptor) regulates transcription of [this gene product] [HTRIdb; PMID 20610535]
- hsa-miR-30a-5p targets the mRNA of [this gene product] [miRTarBase; PMID 27003255]
- Binding partners, no direction known: PSMD2 [BioGRID, HINT, HPRD, Wang; PMID 24158444, 11278995, 12692129, 35271311]; SEM1 [HINT, Wang; PMID 24811749, 35271311]; SEM1 [HINT, Wang; PMID 24811749, 35271311]

Intercellular roles and location: intracellular, transmembrane

Target: UBE3C
Identifier: Q15386
Protein name: Ubiquitin-protein ligase E3C